small nucleolar RNA SNORD71
KEGG ortholog K27216
Symbol: SNORD71

[Functional classification]
KEGG Orthology (KO) > Brite Hierarchies > Protein families: genetic information processing > Ribosome biogenesis
KEGG Orthology (KO) > Brite Hierarchies > RNA family > Non-coding RNAs
Ribosome biogenesis > Related small nucleolar RNAs > Box C/D snoRNAs > SnoRNAs act as guides for 2'-O-ribose methylation
Non-coding RNAs > Small nucleolar RNA

[Genes in model organisms]
Homo sapiens (human): 124900365, SNORD71
Mus musculus (house mouse): Snord71
Rattus norvegicus (rat): Snord71

[References]
Dieci G et al. Eukaryotic snoRNAs: a paradigm for gene expression flexibility. Genomics 94:83-8 (2009) PMID:19446021
